model for icg elimination by the liver (SBML model, repository matthiaskoenig/sbmlutils)

Model for icg elimination by the liver
Description
Model for hepatic elimination of indocyanine green encoded in SBML format.
Assumptions:
icg is only metabolized in the liver
The content of this model has been carefully created in a manual research effort. This file has been created by Matthias König using sbmlutils. For questions contact [e-mail removed].
Copyright © 2021 Matthias König.
This work is licensed under a Creative Commons Attribution 4.0 International License.
Redistribution and use of any part of this model, with or without modification, are permitted provided that the following conditions are met:
Redistributions of this SBML file must retain the above copyright notice, this list of conditions and the following disclaimer.
Redistributions in a different form must reproduce the above copyright notice, this list of conditions and the following disclaimer in the documentation and/or other materials provided with the distribution.

Compartments: plasma (size 4) NCIT:C13356, BTO:0000131; liver (size 1.5) FMA:7197, BTO:0000759; bile (size 1) FMA:62971, NCIT:C13192; feces (size 1) FMA:64183, NCIT:C13234

Species
- icg (plasma) [plasma]: symbol icg_ext; initial 0; CHEBI:31696; NCIT:C65913
- bilirubin (extern) [plasma]: symbol bil_ext; initial 0.01; fixed; CHEBI:16990; NCIT:C305. Reference range: 0.01 [mmole/l] (~ 1 mg/dl)
- icg (liver) [liver]: symbol icg; initial 0; CHEBI:31696; NCIT:C65913
- icg (bile) [bile]: symbol icg_bi; initial 0; CHEBI:31696; NCIT:C65913
- icg (feces) [feces]: symbol icg_feces; initial 0; CHEBI:31696; NCIT:C65913

Reactions
1. ICG import: icg (plasma) [plasma] => icg (liver) [liver]
   modifier: bilirubin (extern) [plasma] (lowers the rate)
   rate = f_oatp1b3 * ICGIM_Vmax * Vli * icg_ext / (ICGIM_Km * (1 + bil_ext / ICGIM_ki_bil) + icg_ext)
   UniProt Q9NPD5 SLCO1B3, NCIT:C106617
   Solute carrier organic anion transporter family member 1B3 (SLCO1B3). Often referred to as OATP1B3. Bilirubin effect was modeled as competitive inhibition.
2. ICG export (bile): icg (liver) [liver] => icg (bile) [bile]
   rate = ICGLI2CA_Vmax * Vli * icg / (ICGLI2CA_Km + icg)
   UniProt P21439 ABCB4
   Phosphatidylcholine translocator ABCB4
3. ICG bile transport: icg (bile) [bile] => icg (feces) [feces]
   rate = ICGLI2BI_Vmax * Vli * icg_bi
   As simplification transport directly into feces (no information on time course available). No transport proteins involved in the biliary secretion into the duodenum.

Parameters
ICGIM_Vmax (Vmax for icg import) = 0.0369599 mmole/min/l; ICGIM_Km (Km icg of icg import) = 0.0216592 mmole/liter; ICGIM_ki_bil (Ki bilirubin of icg import) = 0.02 mmole/liter; f_oatp1b3 (scaling factor protein amount) = 1; ICGLI2CA_Vmax (Vmax bile export icg) = 0.000943673 mmole/min/l; ICGLI2CA_Km (Km bile export icg) = 0.0123887 mmole/liter; ICGLI2BI_Vmax (Vmax bile transport icg) = 0.000114597 1/min